Transcription factor: POU2F2 (POU class 2 homeobox 2)
Organism: Homo sapiens
Source: OmniPath curated transcription factor targets

Targets, with the resources that list them (447):
- ACTB: DoRothEA, ENCODE-proximal, ReMap
- ACTG1: ENCODE-proximal
- ADGRF1: ENCODE-distal
- ADGRF4: ENCODE-distal
- ADIRF (adipogenesis regulatory factor): ENCODE-distal
- ADTRP: ENCODE-distal
- AFAP1L2: ENCODE-distal
- AFTPH: ENCODE-distal
- AHCY: ENCODE-proximal
- ALDH3B2: ENCODE-distal
- ALOX5AP: ENCODE-distal
- ALS2CL: ENCODE-distal
- AMZ1 (archaelysin family metallopeptidase 1): ENCODE-distal
- ANKRD30BL: ENCODE-proximal
- ANXA3: ENCODE-distal
- APLP2: ENCODE-distal
- APOBEC3H: ENCODE-distal
- APP: DoRothEA, ENCODE-distal, HOCOMOCO, ReMap
- AQP3: ENCODE-distal
- ARHGAP32: ENCODE-distal
- ARPC1A (actin related protein 2/3 complex subunit 1A): ENCODE-distal
- ASCL1: ENCODE-distal
- ASTL: ENCODE-proximal
- ATF4: ENCODE-proximal
- AURKB: ENCODE-distal
- B2M: ENCODE-proximal
- BCAS1: ENCODE-distal
- BCAS4: ENCODE-distal
- BCL2A1: ENCODE-distal
- BCLAF1: ENCODE-distal
- BLCAP: ENCODE-proximal
- BTG1: ENCODE-proximal
- C12orf57: ENCODE-proximal
- C16orf54: ENCODE-distal
- C1orf116: ENCODE-distal
- CA5A: ENCODE-distal
- CACNG4: ENCODE-distal
- CALCR: ENCODE-distal
- CALML3 (calmodulin like 3): ENCODE-distal
- CALML5: ENCODE-distal
- CAP1: ENCODE-distal
- CAPG: ENCODE-distal
- CAPS (calcyphosine): ENCODE-distal
- CASP14: ENCODE-distal
- CCDC28B: ENCODE-distal
- CCNK: ENCODE-distal
- CCR7 (C-C motif chemokine receptor 7): ENCODE-proximal
- CD19: ENCODE-distal
- CD22: DoRothEA, ENCODE-distal, RegNetwork, TRED
- CD37: ENCODE-distal
- CD44: DoRothEA, ENCODE-distal, ReMap
- CD59: ENCODE-distal
- CD68: ENCODE-proximal
- CD7: ENCODE-distal
- CD70: ENCODE-distal
- CD74: ENCODE-proximal
- CD79A: ARACNe-GTEx, DoRothEA, ENCODE-distal, RegNetwork, TRED
- CD79B: ENCODE-distal
- CDKN1A: ENCODE-proximal
- CEACAM1: ENCODE-distal
- CEACAM21: ENCODE-distal
- CEACAM5: ENCODE-distal
- CEACAM6: ENCODE-distal
- CENPM: ENCODE-distal
- CEP85L: ENCODE-proximal
- CFL1: ENCODE-proximal
- CHD6: ENCODE-distal
- CHL1: ENCODE-distal
- CIITA: ARACNe-GTEx, DoRothEA, ENCODE-distal, ReMap
- CIMAP1B: ENCODE-proximal
- CIRBP: ENCODE-proximal
- CLDN9: ENCODE-distal
- CLDND1: ENCODE-proximal
- CLEC17A: ENCODE-distal, ENCODE-proximal
- CLLU1: ENCODE-distal
- CLNK: ENCODE-distal
- CNFN: ENCODE-distal
- CNOT12: ENCODE-proximal
- COL9A2: ENCODE-distal
- CORO1A: ENCODE-distal
- COXFA4L2: ENCODE-proximal
- CPNE5: ENCODE-distal
- CRTAM: ENCODE-distal
- CRYBG1: ENCODE-distal
- CRYZL1: ENCODE-distal
- CSF2 (colony stimulating factor 2): ENCODE-distal
- CSK: DoRothEA, ENCODE-proximal, ReMap
- CXCR1: ENCODE-distal
- CYB561: ENCODE-distal
- CYB561A3: ENCODE-distal
- CYP1B1: ENCODE-distal
- CYP27B1: ENCODE-distal
- DALRD3: ENCODE-proximal
- DARS1: ENCODE-distal
- DDX17: ENCODE-distal
- DEGS2: ENCODE-distal
- DENND1C: ENCODE-distal
- DLK2 (delta like non-canonical Notch ligand 2): ENCODE-distal
- DMKN: ENCODE-distal
- DMRT2: ENCODE-distal
- DSC1 (desmocollin 1): ENCODE-distal
- DSC2 (desmocollin 2): ENCODE-distal
- DSG1: ENCODE-distal
- DSG3: ENCODE-distal
- DUOX1: ENCODE-distal
- DUOXA1 (dual oxidase maturation factor 1): ENCODE-distal
- DUSP2: ENCODE-proximal
- DUSP22: DoRothEA, ENCODE-proximal, ReMap
- E2F3: ENCODE-proximal
- EBI3: ENCODE-distal
- EEF1A1 (eukaryotic translation elongation factor 1 alpha 1): ENCODE-proximal
- EGR1: ENCODE-proximal
- EGR2: DoRothEA, ENCODE-distal, HOCOMOCO, JASPAR, ReMap
- EHF: ENCODE-distal
- EIF3G: ENCODE-proximal
- EIF4A1: ENCODE-proximal
- ELL: ENCODE-proximal
- EPS15L1: DoRothEA, ENCODE-distal, ReMap
- ERBB3: ENCODE-distal
- ERCC1: ENCODE-distal
- ERCC2: ENCODE-proximal
- ETFB: ENCODE-distal
- EVL: DoRothEA, ENCODE-distal, ReMap
- FABP6: ENCODE-distal
- FAHD2B (fumarylacetoacetate hydrolase domain containing 2B): ENCODE-distal
- FANCA: DoRothEA, ENCODE-distal, ReMap
- FAT1: ENCODE-distal
- FCER2: ENCODE-distal
- FERMT1: ENCODE-distal
- FGD2: ENCODE-distal
- FGFBP1: ENCODE-distal
- FMN1: ENCODE-distal
- FRMD6: ENCODE-distal
- FUS: ENCODE-proximal
- FUT3: ENCODE-distal
- FXYD3: ENCODE-distal
- GADD45B: ENCODE-proximal
- GATA3: ENCODE-distal
- GFI1: ENCODE-distal
- GJB3: ENCODE-distal
- GJB4: ENCODE-distal
- GJB5: ENCODE-distal
- GNA15: ENCODE-distal
- GPR132: ENCODE-distal
- GPR15LG: ENCODE-distal
- GPR18: ENCODE-distal
- GPR183: ENCODE-distal
- GPR55: ENCODE-distal
- GPR65 (G protein-coupled receptor 65): ENCODE-distal
- GPR87: ENCODE-distal
- GRAP2: ENCODE-distal
- GRHL2 (grainyhead like transcription factor 2): ENCODE-distal
- GRHL3: ENCODE-distal
- GSC (goosecoid homeobox): ENCODE-distal
- GSDMA (gasdermin A): ENCODE-distal
- GSDME (gasdermin E): ENCODE-distal
- H1-2: ENCODE-proximal
- H1-3: ENCODE-proximal
- H1-4: ENCODE-proximal
- H1-5: ENCODE-proximal
- H2AC12: ENCODE-proximal
- H2AC14: ENCODE-proximal
- H2AC17: ENCODE-proximal
- H2AC20: ENCODE-proximal
- H2AC21: ENCODE-proximal
- H2AC6: ENCODE-proximal
- H2AC7: ENCODE-proximal
- H2AC8: ENCODE-proximal
- H2AJ (H2A.J histone): ENCODE-proximal
- H2BC11 (H2B clustered histone 11): CollecTRI, ENCODE-proximal, ExTRI; PMID 2123291, 2532066
- H2BC12: ENCODE-proximal
- H2BC13: ENCODE-proximal
- H2BC14: ENCODE-proximal
- H2BC17: ENCODE-proximal
- H2BC18: ENCODE-proximal
- H2BC21: ENCODE-proximal
- H2BC3 (H2B clustered histone 3): ENCODE-proximal
- H2BC5: DoRothEA, ENCODE-proximal, FANTOM4, HOCOMOCO, JASPAR
- H2BC6: ENCODE-proximal
- H2BC9: ENCODE-proximal
- H3-3B: ENCODE-proximal
- H3C3: ENCODE-proximal
- H4C9: ENCODE-proximal
- HAS3 (hyaluronan synthase 3): ENCODE-distal
- HBB: CollecTRI, DoRothEA, ExTRI, GEREDB, TRRUST; PMID 2302733, 2853685
- HCAR2: ENCODE-distal
- HCST: ENCODE-distal
- HLA-B: ENCODE-proximal
- HLA-DMA: ENCODE-distal
- HLA-DMB: ENCODE-distal
- HLA-DOB: ARACNe-GTEx, CollecTRI, DoRothEA, ExTRI, RegNetwork, TRED, TRRUST; PMID 12938212
- HLA-DPA1: ENCODE-distal
- HLA-DPB1: ENCODE-distal
- HLA-DQA1: ENCODE-distal
- HLA-DQA2: ENCODE-distal
- HLA-DQB1: ENCODE-distal
- HLA-DRA: ARACNe-GTEx, CollecTRI, DoRothEA, ENCODE-distal, ExTRI, JASPAR, NTNU.Curated, RegNetwork, TRED, TRRUST; PMID 7629508, 9823775
- HLA-DRB1: ENCODE-distal
- HMSD: ENCODE-distal
- HSH2D (hematopoietic SH2 domain containing): ENCODE-distal
- HSP90AB1: ENCODE-proximal
- HVCN1: ENCODE-distal
- ICAM3: ENCODE-distal
- ID2: CollecTRI, DoRothEA, HOCOMOCO, JASPAR, TRRUST; PMID 24801987
- IFI27 (interferon alpha inducible protein 27): ENCODE-distal
- IFIT1: ENCODE-distal
- IGFL1: ENCODE-distal
- IGFL3: ENCODE-distal
- IGFLR1: ENCODE-distal
- IL12RB1: ENCODE-distal
- IL1R2: ENCODE-distal
- IL20RB: ENCODE-distal
- IL21R: ARACNe-GTEx, DoRothEA, ENCODE-distal, ReMap
- IL4I1: ENCODE-distal
- IL5: CollecTRI, CytReg, DoRothEA, JASPAR, RegNetwork, TRED, TRRUST; PMID 10491186, 11509003
- INHBB (inhibin subunit beta B): ENCODE-distal
- INTS6L: ENCODE-proximal
- IQCE: ENCODE-distal
- IRAG2: ARACNe-GTEx, DoRothEA, ENCODE-distal, ReMap
- IRF2: ENCODE-distal
- IRF4: DoRothEA, ENCODE-proximal, ReMap
- IRX4: ENCODE-distal
- ITGAL: ENCODE-distal
- ITGAX: CollecTRI, DoRothEA, ENCODE-distal, ExTRI, RegNetwork, TRED; PMID 9190935, 9250811
- ITGB4: ENCODE-distal
- JUNB: ENCODE-proximal
- JUP: ENCODE-distal
- KCNJ15: ENCODE-distal
- KIAA0930: ENCODE-distal
- KLC3: ENCODE-distal
- KLF1: ENCODE-distal
- KLF6: ENCODE-distal
- KLK10: ENCODE-distal
- KLK11: ENCODE-distal
- KLK5: ENCODE-distal
- KLK6: ENCODE-distal
- KLK7: ENCODE-distal
- KLK8: ENCODE-distal
- KLK9: ENCODE-distal
- KRT1: ENCODE-distal
- KRT13: ENCODE-distal
- KRT14: ENCODE-distal
- KRT15: ENCODE-distal
- KRT16: ENCODE-distal
- KRT17 (keratin 17): ENCODE-distal
- KRT19: ENCODE-distal
- KRT31 (keratin 31): ENCODE-distal
- KRT5: ENCODE-distal
- KRT6A (keratin 6A): ENCODE-distal
- KRT6C: ENCODE-distal
- KRT75: ENCODE-distal
- KRTDAP: ENCODE-distal
- LAMA3: DoRothEA, ENCODE-distal, ReMap
- LAT: ENCODE-distal
- LCN2: ENCODE-distal
- LCP1: ARACNe-GTEx, DoRothEA, ENCODE-distal, ReMap
- LGALS7B: ENCODE-distal
- LGALS9: ENCODE-distal
- LILRB1: ENCODE-distal
- LIPG: ENCODE-distal
- LITAF: DoRothEA, ENCODE-distal, ReMap
- LSR: ENCODE-distal
- LTB4R2: ENCODE-distal
- LY86: ENCODE-distal
- LYPD5: ENCODE-distal
- MAD1L1: DoRothEA, ENCODE-distal, ReMap
- MAP4K1 (mitogen-activated protein kinase kinase kinase kinase 1): ENCODE-distal
- MEPCE: ENCODE-proximal
- MGLL: DoRothEA, ENCODE-distal, ReMap
- MLPH: ENCODE-distal
- MMP10: ENCODE-distal
- MMRN2: ENCODE-distal
- MPDU1: ENCODE-proximal
- MS4A1: ENCODE-distal
- MUS81: ENCODE-proximal
- MYH14: ENCODE-distal
- MYL11: ENCODE-distal
- MYL2: ENCODE-distal
- MYO1B: ENCODE-distal
- MZT2B: ENCODE-distal
- NAPSA: ENCODE-distal
- NCALD: DoRothEA, ENCODE-distal, ReMap
- NCOA3: ENCODE-distal
- NDUFAF3: ENCODE-proximal
- NECTIN4: ENCODE-distal
- NEK6: DoRothEA, ENCODE-distal, ReMap
- NIBAN3: ENCODE-distal
- NKD1: ENCODE-distal
- NKG7: ENCODE-distal
- NNAT (neuronatin): ENCODE-proximal
- NOD2: ENCODE-distal
- NOTUM: ENCODE-distal
- NPNT: ENCODE-distal
- NUCLEOLIN: ENCODE-distal
- NXNL2 (nucleoredoxin like 2): ENCODE-distal
- OFD1: ENCODE-distal
- OPA3: ENCODE-proximal
- OPTN: ENCODE-distal
- P2RY10: ENCODE-distal
- P2RY11: ENCODE-distal, ENCODE-proximal
- P2RY2: ENCODE-distal
- P2RY8: ARACNe-GTEx, DoRothEA, ENCODE-distal, ReMap
- PALLD: ENCODE-distal
- PARP2: ENCODE-proximal
- PERP: ENCODE-distal
- PFN1: ENCODE-proximal
- PGCKA1: ENCODE-distal
- PGK1: ENCODE-distal
- PLCG2: DoRothEA, ENCODE-distal, ReMap
- PLEK: ARACNe-GTEx, DoRothEA, ENCODE-distal, ReMap
- PLEKHG2: ENCODE-proximal
- PLEKHS1: ENCODE-distal
- POC1B: ENCODE-distal
- POLDIP3: ENCODE-proximal
- POLR2A: ENCODE-proximal
- POU2F2: DoRothEA, ENCODE-distal, ReMap
- PPAN: ENCODE-proximal
- PPM1D: ENCODE-distal
- PPP1R10: ENCODE-proximal
- PPP1R13B: ENCODE-distal
- PRKRIP1: ENCODE-proximal
- PRNP: ENCODE-distal
- PROM2: ENCODE-distal
- PRR15L: ENCODE-distal
- PRRC2A: ENCODE-proximal
- PRXL2A: ENCODE-distal
- PSMB9: ENCODE-distal
- PSTPIP1: ENCODE-distal
- PTHLH: ENCODE-distal
- PTMA: ENCODE-proximal
- PTPN6: ENCODE-proximal
- PTPRC (protein tyrosine phosphatase receptor type C): ENCODE-distal
- RASAL3: ENCODE-distal
- RBM25: ENCODE-distal
- RCL1: ENCODE-distal
- RECQL5: ENCODE-distal
- RFTN1: DoRothEA, ENCODE-proximal, ReMap
- RGS1: ENCODE-proximal
- RHOH: ARACNe-GTEx, DoRothEA, ENCODE-distal, ReMap
- RNASE7: ENCODE-distal
- RNF167: ENCODE-proximal
- RPL7A: ENCODE-proximal
- RRAS2: ENCODE-proximal
- RSPH1: ENCODE-distal
- RTEL1: ENCODE-distal
- RUBCNL: ENCODE-distal
- RUNX3: ARACNe-GTEx, DoRothEA, ENCODE-distal, ReMap
- SBSN: ENCODE-distal
- SCEL: ENCODE-distal
- SCO2: ENCODE-proximal
- SDR42E1: ENCODE-distal
- SEMA7A: DoRothEA, ENCODE-distal, ReMap
- SERINC2: ENCODE-distal
- SERPINB10: ENCODE-distal
- SERPINB13 (serpin family B member 13): ENCODE-distal
- SERPINB2: ENCODE-distal
- SERPINB3: ENCODE-distal
- SERPINB5 (serpin family B member 5): ENCODE-distal
- SERPINB7: ENCODE-distal
- SERPINE2: ENCODE-distal
- SGTA: ENCODE-distal
- SHD: ENCODE-distal
- SLC13A3: ENCODE-distal
- SLC16A14: ENCODE-distal
- SLC25A11: ENCODE-proximal
- SLC2A5: ENCODE-distal
- SLC35B2 (solute carrier family 35 member B2): ENCODE-proximal
- SLC35D4: DoRothEA, ENCODE-distal, ReMap
- SLC35F3: ENCODE-distal
- SLC35G6 (solute carrier family 35 member G6): ENCODE-proximal
- SLC39A5: ENCODE-distal
- SLC45A2: ENCODE-distal
- SMAGP: ENCODE-distal
- SNX20: ENCODE-distal
- SP140: ENCODE-distal
- SPI1: ARACNe-GTEx, CollecTRI, DoRothEA, FANTOM4, GEREDB, RegNetwork, TRED, TRRUST; PMID 12592383, 16304050
- SPIB: CollecTRI, DoRothEA, ENCODE-distal, TRRUST; PMID 24801987
- SPN: ENCODE-distal
- SPP1: CollecTRI, DoRothEA, RegNetwork, TRED, TRRUST; PMID 11126367
- SRCAP: ENCODE-distal
- SRPX: ENCODE-distal
- ST14: ENCODE-distal
- ST3GAL1: ENCODE-distal
- ST6GALNAC2: ENCODE-distal
- STAC3: ENCODE-proximal
- STARD13: DoRothEA, ENCODE-distal, ReMap
- STAT1: DoRothEA, ENCODE-proximal, ReMap
- STAT3: DoRothEA, ENCODE-proximal, ReMap
- STX17: ENCODE-distal
- STX5: ENCODE-proximal
- SULT2A1: ENCODE-distal
- SULT2B1: ENCODE-distal
- TAF12: ENCODE-proximal
- TANC2: ENCODE-distal
- TDRD1 (tudor domain containing 1): ENCODE-distal
- TET2 (tet methylcytosine dioxygenase 2): ENCODE-proximal
- TFCP2L1: ENCODE-distal
- TFF1: ENCODE-distal
- TFPI2: ENCODE-distal
- TGM1: ENCODE-distal
- THSD4 (thrombospondin type 1 domain containing 4): ENCODE-distal
- TK1: CollecTRI, DoRothEA, TRRUST; PMID 15831936
- TLR1: ENCODE-distal
- TLR10: ENCODE-distal
- TLR6: ENCODE-distal
- TLR7: ENCODE-distal
- TMEM107: ENCODE-proximal
- TMEM119: ENCODE-distal
- TMEM154: ENCODE-distal
- TMEM259: ENCODE-proximal
- TMSB4X: DoRothEA, ENCODE-proximal, ReMap
- TNFRSF13C: ENCODE-distal
- TNFRSF17: ENCODE-distal
- TNFRSF6B: ENCODE-distal
- TNFSF9: ENCODE-proximal
- TNS4: ENCODE-distal
- TP53AIP1: ENCODE-distal
- TPD52: DoRothEA, ENCODE-distal, ReMap
- TRA: DoRothEA, RegNetwork, TRED, TRRUST; PMID 11385613
- TRAF3: ARACNe-GTEx, DoRothEA, ENCODE-distal, ReMap
- TRAPPC2L (trafficking protein particle complex subunit 2L): ENCODE-distal
- TRIM69: ENCODE-distal
- TSPAN14: ENCODE-distal
- TSPO: ENCODE-distal
- TSPOAP1: CollecTRI, ENCODE-proximal, ExTRI; PMID 7989759
- TUT1: ENCODE-proximal
- TYMP: ENCODE-proximal
- UBA1: ENCODE-proximal
- UBC: ENCODE-proximal
- UBR5: ENCODE-distal
- UGT1A6: ENCODE-distal
- UPK3BL1: ENCODE-distal
- WDR74: ENCODE-proximal
- WWOX: ENCODE-distal
- XG: ENCODE-distal
- YAP1: ENCODE-distal
- ZBTB32: ENCODE-distal
- ZBTB4: ENCODE-proximal
- ZC3H7A: ENCODE-distal
- ZCCHC7: ENCODE-distal
- ZCWPW1: ENCODE-proximal
- ZFP36: ENCODE-proximal
- ZFP36L1: DoRothEA, ENCODE-proximal, ReMap
- ZG16B: ENCODE-distal
- ZMIZ2: ENCODE-proximal
- ZNF365: DoRothEA, ENCODE-distal, ReMap
- ZNF750: ENCODE-distal
